One subsystem of Koduru2022 - Lactobacillus fermentum ATCC 14931 (BioModels MODEL2210190004), a genome-scale metabolic model of Limosilactobacillus fermentum ATCC 14931: 48 reactions and 57 genes.

1. aryl-alcohol dehydrogenase, EC 1.1.1.90
   H+ + NADH + Phenylacetaldehyde ⇌ NAD+ + Phenylethyl alcohol  (cytoplasm)
   Genes: COBRAProtein44 [HMPREF0511_RS05345] or COBRAProtein43 [HMPREF0511_RS01240]

2. ADP-ribose diphosphatase, EC 3.6.1.13
   ADPribose + H2O → AMP + 2 H+ + alpha-D-Ribose 5-phosphate  (cytoplasm)
   Genes: COBRAProtein68 [HMPREF0511_RS02710]

3. pseudouridylate synthase, EC 4.2.1.70
   alpha-D-Ribose 5-phosphate + Uracil → H2O + Pseudouridine 5'-phosphate  (cytoplasm)
   Genes: COBRAProtein441 [HMPREF0511_RS02150] or COBRAProtein442 [HMPREF0511_RS02820] or COBRAProtein444 [HMPREF0511_RS06065] or COBRAProtein438 [HMPREF0511_RS00395] or COBRAProtein440 [HMPREF0511_RS01455] or COBRAProtein443 [HMPREF0511_RS05800] or COBRAProtein439 [HMPREF0511_RS01050]

4. alcohol dehydrogenase (glycerol), EC 1.1.1.1
   D-Glyceraldehyde + H+ + NADH ⇌ Glycerol + NAD+  (cytoplasm)
   Genes: COBRAProtein34 [HMPREF0511_RS07650] or COBRAProtein89 [HMPREF0511_RS00965] or COBRAProtein43 [HMPREF0511_RS01240]

5. Asparaginyl-tRNA hydrolase, EC 3.1.1.29
   L-Asparaginyl-tRNA(Asn) + H2O → L-Asparagine + 2 H+ + tRNA(Asp)  (cytoplasm)
   Genes: COBRAProtein104 [HMPREF0511_RS07875]

6. 4-(cytidine 5'-diphospho)-2-C-methyl-D-erythritol kinase, EC 2.7.1.148
   4-(cytidine 5'-diphospho)-2-C-methyl-D-erythritol + ATP → 2-phospho-4-(cytidine 5'-diphospho)-2-C-methyl-D-erythritol + ADP + H+  (cytoplasm)
   Genes: COBRAProtein134 [HMPREF0511_RS07745]

7. p-coumaric acid decarboxylase, EC 4.1.1.-
   4-Coumarate + H+ → 4-vinyl p-coumaric acid + CO2  (cytoplasm)
   Genes: COBRAProtein146 [HMPREF0511_RS05135]

8. D-Alanine:poly(ribitol phosphate) ligase (AMP-forming), EC 6.1.1.13
   D-Alanine + ATP + poly(ribitol phosphate) ⇌ O-D-alanyl-poly(ribitol phosphate) + AMP + Diphosphate  (cytoplasm)
   Genes: (COBRAProtein167 [HMPREF0511_RS03560] or COBRAProtein171 [lp1406]) and COBRAProtein167 [HMPREF0511_RS03560]

9. exopolyphosphatase, EC 3.6.1.11
   H2O + Polyphosphate → 2 H+ + Phosphate  (cytoplasm)
   Genes: COBRAProtein202 [HMPREF0511_RS07695] or COBRAProtein203 [HMPREF0511_RS08665]

10. carbonate dehydratase (HCO3 equilibration reaction), EC 4.2.1.1
   CO2 + H2O ⇌ H+ + Bicarbonate  (cytoplasm)
   Genes: COBRAProtein283 [HMPREF0511_RS06080]

11. isochorismatase, EC 3.3.2.1
   H2O + Isochorismate → 2 3 Dihydro 2 3 dihydroxybenzoate + Pyruvate  (cytoplasm)
   Genes: COBRAProtein302 [HMPREF0511_RS08270]

12. myo-inositol 1-phosphatase, EC 3.1.3.25
   H2O + 1D-myo-Inositol 1-phosphate → myo-Inositol + Phosphate  (cytoplasm)
   Genes: COBRAProtein343 [HMPREF0511_RS02625]

13. MoaD:cysteine sulfur transferase
   MPT synthase small subunit MoaD + ATP + L-Cysteine + H2O → MPT synthase sulfurylated small subunit (MoaD-SH) + AMP + Diphosphate + L-Serine  (cytoplasm)
   Genes: (COBRAProtein348 [HMPREF0511_RS06460] and COBRAProtein349 [HMPREF0511_RS06550] and COBRAProtein347 [HMPREF0511_RS04690] and COBRAProtein346 [HMPREF0511_RS04685]) or (COBRAProtein345 [HMPREF0511_RS02695] and COBRAProtein344 [HMPREF0511_RS01925] and COBRAProtein348 [HMPREF0511_RS06460] and COBRAProtein349 [HMPREF0511_RS06550])

14. 2-nitropropane dioxygenase, EC 1.13.11.32
   2 2-Nitropropane + O2 → 2 Acetone + 2 H+ + 2 Nitrite  (cytoplasm)
   Genes: COBRAProtein368 [HMPREF0511_RS00675]

15. NADH peroxidase, EC 1.11.1.1
   Hydrogen peroxide + H+ + NADH → 2 H2O + NAD+  (cytoplasm)
   Genes: COBRAProtein369 [HMPREF0511_RS07930]

16. nitrate reductase (NADH), EC 1.7.1.1
   H+ + NADH + Nitrate → H2O + NAD+ + Nitrite  (cytoplasm)
   Genes: COBRAProtein378 [HMPREF0511_RS06555] and COBRAProtein379 [HMPREF0511_RS06560] and COBRAProtein380 [HMPREF0511_RS06565] and COBRAProtein381 [HMPREF0511_RS06570]

17. nitrate reductase (NADPH), EC 1.7.1.3
   H+ + NADPH + Nitrate → H2O + NADP+ + Nitrite  (cytoplasm)
   Genes: COBRAProtein378 [HMPREF0511_RS06555] and COBRAProtein379 [HMPREF0511_RS06560] and COBRAProtein380 [HMPREF0511_RS06565] and COBRAProtein381 [HMPREF0511_RS06570]

18. phosphoglycolate phosphatase, EC 3.1.3.18
   2-Phosphoglycolate + H2O → Glycolate + Phosphate  (cytoplasm)
   Genes: COBRAProtein393 [HMPREF0511_RS00500] or COBRAProtein394 [HMPREF0511_RS04995]

19. inorganic diphosphatase, EC 3.6.1.1
   H2O + Diphosphate → H+ + 2 Phosphate  (cytoplasm)
   Genes: COBRAProtein418 [HMPREF0511_RS05640]

20. polyphosphate kinase, EC 2.7.4.1
   ATP + Diphosphate → ADP + Inorganic triphosphate  (cytoplasm)
   Genes: COBRAProtein420 [HMPREF0511_RS08705]

21. thioredoxin reductase (NADPH), EC 1.8.1.9
   H+ + NADPH + Oxidized thioredoxin → NADP+ + Reduced thioredoxin  (cytoplasm)
   Genes: COBRAProtein480 [HMPREF0511_RS00340] or COBRAProtein481 [HMPREF0511_RS04105]

22. 2',3'-Cyclic UMP 3'-nucleotidohydrolase, EC 3.1.4.16
   2,3-Cyclic_UMP + H2O ⇌ 3-UMP + H+  (cytoplasm)
   Genes: COBRAProtein506 [HMPREF0511_RS04785]

23. 2',3'-Cyclic CMP 3'-nucleotidohydrolase, EC 3.1.4.16
   2,3-Cyclic_CMP + H2O ⇌ 3-CMP + H+  (cytoplasm)
   Genes: COBRAProtein506 [HMPREF0511_RS04785]

24. 2',3'-Cyclic AMP 3'-nucleotidohydrolase, EC 3.1.4.16
   2,3,Cyclic_AMP + H2O ⇌ 3-AMP + H+  (cytoplasm)
   Genes: COBRAProtein506 [HMPREF0511_RS04785]

25. 2',3'-Cyclic GMP 3'-nucleotidohydrolase, EC 3.1.4.16
   2,3,Cyclic_GMP + H2O ⇌ Guanosine 3 phosphate + H+  (cytoplasm)
   Genes: COBRAProtein506 [HMPREF0511_RS04785]

26. Ferredoxin reductase (NADPH), EC 1.8.1.2
   2 Oxidized ferredoxin + H+ + NADPH ⇌ 2 Reduced ferredoxin + NADP+  (cytoplasm)
   Genes: COBRAProtein480 [HMPREF0511_RS00340]

27. acetyl-CoA:phosphinothricin N-acetyltransferase, EC 2.3.1.183
   Acetyl-CoA + Glufosinate ⇌ CoA + N-acetylphosphinothricin  (cytoplasm)
   Genes: COBRAProtein513 [HMPREF0511_RS05625]

28. cysteine desulfurase, EC 2.8.1.7
   L-Cysteine + [2Fe-1S] desulfurated iron-sulfur cluster → L-Alanine + [2Fe-2S] iron-sulfur cluster  (cytoplasm)
   Genes: COBRAProtein346 [HMPREF0511_RS04685] or COBRAProtein344 [HMPREF0511_RS01925] or COBRAProtein517 [HMPREF0511_RS06395]

29. acylphosphatase, EC 3.6.1.7
   3-Phospho-D-glyceroyl phosphate + H2O → 3-Phospho-D-glycerate + H+ + Phosphate  (cytoplasm)
   Genes: COBRAProtein62 [HMPREF0511_RS07175]

30. carboxylic acid dissociation, EC 4.2.1.1
   CO2 + H2O ⇌ Carbonic acid  (cytoplasm)
   Genes: COBRAProtein283 [HMPREF0511_RS06080]

31. hydrolysis of Leucylleucine in the small intestine for cellular uptake, EC 3.4.11.1
   H2O + Leucylleucine ⇌ 2 L-Leucine  (cytoplasm)
   Genes: COBRAProtein534 [HMPREF0511_RS08465]

32. NADH oxidase (H2O2 forming), EC 1.6.3.3
   H+ + NADH + O2 → Hydrogen peroxide + NAD+  (cytoplasm)
   Genes: COBRAProtein369 [HMPREF0511_RS07930]

33. UDPglucose:poly(glycerol-phosphate) alpha-D-glucosyltransferase, EC 2.4.1.52
   glycp + UDPglucose ⇌ gglycp + H+ + UDP  (cytoplasm)
   Genes: COBRAProtein254 [HMPREF0511_RS03495]

34. Acyl CoA hydrolase
   c11mdd2coa + H2O ⇌ c11mdd2ena + CoA  (cytoplasm)
   Genes: COBRAProtein566 [HMPREF0511_RS06790]

35. aldehyde dehydrogenase (D-glyceraldehyde, NAD), EC 1.2.1.3
   D-Glyceraldehyde + H2O + NAD+ → (R)-Glycerate + 2 H+ + NADH  (cytoplasm)
   Genes: COBRAProtein466 [HMPREF0511_RS03465]

36. glycerate kinase, EC 2.7.1.31
   ATP + (R)-Glycerate → 3-Phospho-D-glycerate + ADP + H+  (cytoplasm)
   Genes: COBRAProtein265 [HMPREF0511_RS04700]

37. Acetamide amidohydrolase, EC 3.5.1.4
   Acetamide + H2O → Acetate + Ammonium  (cytoplasm)
   Genes: COBRAProtein567 [HMPREF0511_RS04085]

38. Choline dehydrogenase, EC 1.1.99.1
   Choline + NAD+ ⇌ Betaine aldehyde + H+ + NADH  (cytoplasm)
   Genes: COBRAProtein34 [HMPREF0511_RS07650] or COBRAProtein44 [HMPREF0511_RS05345] or COBRAProtein46 [HMPREF0511_RS08585]

39. cobyrinate L glutamine amido ligase ADP forming, EC 6.3.5.11
   2 ATP + Cobyrinate + 2 L-Glutamine + 2 H2O ⇌ 2 ADP + Cob(II)yrinate a,c diamide + 2 L-Glutamate + 2 H+ + 2 Phosphate  (cytoplasm)
   Genes: COBRAProtein570 [HMPREF0511_RS08240]

40. ferroxidase, EC 1.16.3.1
   4 Fe2+ + 4 H+ + O2 → 4 Iron (Fe3+) + 2 H2O  (cytoplasm)
   Genes: COBRAProtein573 [HMPREF0511_RS08025]

41. galactarate hydro lyase 5 dehydro 4 deoxy D glucarate forming, EC 4.2.1.42
   D-Galactarate → 5-Dehydro-4-deoxy-D-glucarate + H2O  (cytoplasm)
   Genes: COBRAProtein471 [HMPREF0511_RS08220]

42. hydroxypyruvate carboxy lyase glycolaldehyde forming, EC 4.1.1.40
   H+ + Hydroxypyruvate ⇌ CO2 + Glycolaldehyde  (cytoplasm)
   Genes: COBRAProtein41 [HMPREF0511_RS06165]

43. Glycolaldehyde dehydrogenase, EC 1.2.1.21
   Glycolaldehyde + H2O + NAD+ → Glycolate + 2 H+ + NADH  (cytoplasm)

44. NADH oxidase (H2O forming), EC 1.6.3.3
   2 H+ + 2 NADH + O2 → 2 H2O + 2 NAD+  (cytoplasm)
   Genes: COBRAProtein369 [HMPREF0511_RS07930]

45. ATP D ribose 5 phosphate 1 phosphotransferase, EC 2.7.4.23
   ATP + alpha-D-Ribose 1-phosphate ⇌ ADP + H+ + D-Ribose 1,5-bisphosphate  (cytoplasm)
   Genes: COBRAProtein195 [HMPREF0511_RS04500]

46. phosphonoacetaldehyde hydrolase, EC 3.11.1.1
   H2O + Phosphonoacetaldehyde → Acetaldehyde + Phosphate  (cytoplasm)

47. cysteine desulfurase / selenocysteine lyase, EC 4.4.1.16
   H+ + Pyridoxine 5'-phosphate + Selenocysteine → L-Alanine + Pyridoxal 5'-phosphate + Selenide  (cytoplasm)
   Genes: COBRAProtein517 [HMPREF0511_RS06395]

48. O3 acetyl L serine thiosulfate 2 amino 2 carboxyethyltransferase reducing L cysteine forming
   O-Acetyl-L-serine + Selenide → Acetate + Selenocysteine  (cytoplasm)
   Genes: COBRAProtein150 [HMPREF0511_RS04115]

Genes: COBRAProtein44, COBRAProtein43, COBRAProtein68, COBRAProtein34, COBRAProtein89, COBRAProtein104, COBRAProtein134, COBRAProtein146, COBRAProtein167, COBRAProtein171, COBRAProtein202, COBRAProtein203, COBRAProtein265, COBRAProtein283, COBRAProtein302, COBRAProtein343, COBRAProtein348, COBRAProtein349, COBRAProtein347, COBRAProtein346, COBRAProtein345, COBRAProtein344, COBRAProtein368, COBRAProtein369, COBRAProtein378, COBRAProtein379, COBRAProtein380, COBRAProtein381, COBRAProtein393, COBRAProtein394, COBRAProtein418, COBRAProtein420, COBRAProtein441, COBRAProtein442, COBRAProtein444, COBRAProtein438, COBRAProtein440, COBRAProtein443, COBRAProtein439, COBRAProtein480, COBRAProtein481, COBRAProtein506, COBRAProtein513, COBRAProtein517, COBRAProtein62, COBRAProtein534, COBRAProtein254, COBRAProtein566, COBRAProtein466, COBRAProtein567, COBRAProtein150, COBRAProtein46, COBRAProtein570, COBRAProtein573, COBRAProtein471, COBRAProtein41, COBRAProtein195

Subsystem: Not in pathways